iHN637: Intracellular demand
Organism: Clostridium ljungdahlii DSM 13528
2 reactions.

Boundary reactions, cytosol, leaves the system: (2R,4S)-2-methyl-2,3,3,4-tetrahydroxytetrahydrofuran; Succinate.